A drug

Properties
* Formula: C20H34O2
* Exact mass: 306.2559
* Mol weight: 306.48

Efficacy
* Anti-ulcerative

Class
* Gastrointestinal agent
* DG01975  Agents for peptic ulcer

The drug described above: Plaunotol (JAN/INN)
KEGG drug D01803
Also called: Kelnac (TN)

Classification
* Drug groups > Gastrointestinal agent > DG01975  Agents for peptic ulcer

Comment
* Same as: C13273

Cross-references
* CAS: 64218-02-6
* PubChem: 7848865
* ChEBI: 32023
* LigandBox: D01803
* J-GLOBAL: J22.741B
